botulinum toxin type E
Mus musculus, Comparative Toxicogenomics Database, MeSH C096326

Botulinum toxin type E results in increased cleavage of protein:
- Snap25 (PMID 26615023)

Effects on cell and tissue processes:
- botulinum toxin type E results in decreased spontaneous neurotransmitter secretion, in Mouse Embryonic Stem Cells, Neurons (PMID 26615023)
